Target: RFESD
Organism: Homo sapiens
Identifier: Q8TAC1
Protein name: Rieske domain-containing protein

Regulation collected from pathway and interaction resources:
1. Binding partners, no direction known: HBQ1 [HuRI, IntAct; PMID 25416956, 31515488, 32296183]

Intercellular roles and location: intracellular